7-cyano-7-deazaguanine biosynthesis in Herminiimonas arsenicoxydans

Class: Purine metabolism

Member: 7-cyano-7-deazaguanine synthase, gene queC (HEAR2938), UniProt A4G964, EC 6.3.4.20
  7-carboxy-7-carbaguanine + NH4(+) + 2 ATP => 7-cyano-7-carbaguanine + 2 AMP + 2 diphosphate + 2 H(+) [RHEA:27982]
  7-carboxy-7-carbaguanine + ATP + H(+) => 7-carboxyadenylyl-7-carbaguanine + diphosphate [RHEA:85175]
  7-carboxyadenylyl-7-carbaguanine + NH4(+) => 7-amido-7-carbaguanine + AMP + 2 H(+) [RHEA:85179]
  7-amido-7-carbaguanine + ATP => 7-iminomethyladenylyl-7-carbaguanine + diphosphate [RHEA:85183]
  7-iminomethyladenylyl-7-carbaguanine => 7-cyano-7-carbaguanine + AMP + H(+) [RHEA:85187]
  Cofactors: Zn(2+)
  Function: Catalyzes the ATP-dependent conversion of 7-carboxy-7-deazaguanine (CDG) to 7-cyano-7-deazaguanine (preQ(0)).
  Evidence for the pathway: by sequence model
